rad3
Schizosaccharomyces pombe, Gene Ontology annotations (PomBase)

Regulator gene: SPBC216.05, ATR checkpoint kinase Rad3

Targets (7):
- chk1 (SPCC1259.13), protein kinase Chk1: target of protein serine/threonine kinase activity, direct assay, PMID 10512862; target of protein serine/threonine kinase activity, direct assay, during or as part of mitotic G2 DNA damage checkpoint signaling, PMID 11553781
- cds1 (SPCC18B5.11c), replication checkpoint kinase cds1: target of protein serine/threonine kinase activity, direct assay, during or as part of mitotic DNA replication checkpoint signaling, PMID 11313465; target of protein serine/threonine kinase activity, direct assay, PMID 21084840
- mrc1 (SPAC694.06c), claspin: target of protein serine/threonine kinase activity, direct assay, PMID 14585996; target of protein serine/threonine kinase activity, mutant phenotype, during or as part of mitotic DNA replication checkpoint signaling, PMID 16618806; target of protein serine/threonine kinase activity, direct assay, PMID 21099360
- rad9 (SPAC664.07c), checkpoint clamp complex protein Rad9: target of protein serine/threonine kinase activity, mutant phenotype, PMID 15155581
- mek1 (SPAC14C4.03), meiosis-specific serine/threonine protein kinase: target of protein serine/threonine kinase activity, direct assay, during or as part of meiotic interphase, positive regulation of initiation of premeiotic DNA replication, PMID 21084840
- hta2 (SPAC19G12.06c), histone H2A beta: target of histone H2A kinase activity, experiment, during or as part of mitotic DNA damage checkpoint signaling, PMID 15226425
- hta1 (SPCC622.08c), histone H2A alpha: target of histone H2A kinase activity, experiment, during or as part of mitotic DNA damage checkpoint signaling, PMID 15226425
